# GNB5-RGS7 regulator of G protein signaling complex
Organism: Homo sapiens
Complex Portal accession: CPX-14000

A guanosine triphosphatase (GTPase)-activating complex(GAP) for GNAO1, proteins known to regulate cAMP production. Associates with glycine-bound GPR158 (Q5T848) which promotes localization of the complex to the cell membrane and regulates its GTPase activator activity. Also plays a role in the insulin secretory pathway.

Gene Ontology: GTPase activator complex (GO:1902773); regulation of G protein-coupled receptor signaling pathway (GO:0008277); GTPase activator activity (GO:0005096)

Components:
1. GNB5 (Guanine nucleotide-binding protein subunit beta-5, UniProt O14775)
2. RGS7 (Regulator of G protein signaling 7, UniProt P49802)

hu.MAP: huMAP3_07207.1
Evidence: physical interaction evidence used in manual assertion (ECO:0000353); intact:EBI-70856319
References: PMID 10521509, PMID 34793198